CelR3 - Vibrionales
Vibrionales, RegPrecise 3

Biological process: Cellobiose utilization
Effector: Cellobiose-6-phosphate
Regulator family: LacI
Regulator type: Transcription factor
Regulation mode: repressor
Genomes: Photobacterium profundum SS9 (4 genes); Vibrio shilonii AK1 (4 genes)
Most common sites: TACGGAAACCGGTTTCCATT, TTTGGGAAACGGTTTCCCAA, TTTGGAAATCGGTTTCCAAA

Regulated gene orthologs, most conserved first:
- celB2 (PTS system, cellobiose-specific IIB component (EC 2.7.1.69)): 2 of 2 genomes (PBPRB2008, VSAK1_16467)
- celD2 (PTS system, cellobiose-specific IIC component (EC 2.7.1.69)): 2 of 2 genomes (PBPRB2007, VSAK1_16472)
- celA2 (PTS system, cellobiose-specific IIA component (EC 2.7.1.69)): 2 of 2 genomes (PBPRB2005, VSAK1_16477)
- celH (Beta-glucosidase (EC 3.2.1.21)): 1 of 2 genomes (PBPRB2006)
- celR3 (Transcriptional regulator of cellobiose utilization, LacI family): 1 of 2 genomes (VSAK1_16482)
